JamD, Flavin-dependent halogenase (MITE MITE0000076; uniprot Q6E7K6, genpept AAS98776.1)

Organism: Lyngbya majuscula
Cluster: jamaicamide A, jamaicamide B, jamaicamide C (MIBiG BGC0001001)
Cofactors: FAD

Reaction 1: halogenation. Flavin-dependent bromination of terminal alkyne
  C#CCCCC(=CCl)CCC(C)C=CCCC(=O)NCCC(=CC(=O)N1C(=O)C=CC1C)OC => COC(=CC(=O)N1C(=O)C=CC1C)CCNC(=O)CCC=CC(C)CCC(=CCl)CCCC#CBr (Bromination of jamaicamide B to jamaicamide A.) [intermediate]
  reaction SMARTS: [C:1][C:2]#[CH1:3]>>[C:1][C:2]#[CH0:3][Br]
  evidence: Heterologous expression, In vitro assay; doi:10.1021/jacs.3c05750
Reaction 2: halogenation. Flavin-dependent iodination of terminal alkyne
  C#CCCCC(=CCl)CCC(C)C=CCCC(=O)NCCC(=CC(=O)N1C(=O)C=CC1C)OC => COC(=CC(=O)N1C(=O)C=CC1C)CCNC(=O)CCC=CC(C)CCC(=CCl)CCCC#CI (Iodination of jamaicamide B to jamaicamide F.) [intermediate]
  reaction SMARTS: [C:1][C:2]#[CH1:3]>>[C:1][C:2]#[CH0:3][I]
  evidence: In vitro assay; doi:10.1021/jacs.3c05750

References: doi:10.1021/jacs.3c05750